# GosR regulon

Organism: Bifidobacterium adolescentis ATCC 15703
Source: RegPrecise 3
Regulator type: Transcription factor
Size: 6 genes in 2 operons
Method: comparative genomics reconstruction; positions are relative to the first gene's start codon

Regulated operons:
Operon bgaB-gosR
  Site: ATGCTACACCGGTGTACCAC at -60 (score 6.1)
  bgaB (BAD_1401): Beta-galactosidase (EC 3.2.1.23), GH42 family
  gosR (BAD_1400): Predicted transcriptional regulator of galactan utilization, LacI family
Operon gosB2-gosC2-gosD2-bgaB2
  Sites: ATGGTACACCGGAAAACCTA at -190 (score 4.9); CAGGTACACAGTTATACCAA at -159 (score 5.3)
  gosB2 (BAD_1405): Putative galactooligosaccharide ABC transporter, sugar-binding protein
  gosC2 (BAD_1404): Putative galactooligosaccharide ABC transporter, permease protein 1
  gosD2 (BAD_1403): Putative galactooligosaccharide ABC transporter, permease protein 2
  bgaB2 (BAD_1402): Beta-galactosidase (EC 3.2.1.23)

Biological process: Galactooligosaccharide utilization; Galactan utilization
Effector: Galactobiose
Regulator family: LacI
Regulator locus tag: BAD_1400
Regulog: GosR - Bifidobacteriaceae
